Pathway: NAD(+) biosynthesis
Organism: Thermococcus sibiricus (strain DSM 12597 / MM 739)

Class: Cofactor biosynthesis

Sub-pathway: NAD(+) from deamido-NAD(+) (ammonia route)
Step 1 of 1: NH(3)-dependent NAD(+) synthetase, gene nadE (TSIB_1759), UniProt C6A5B5, EC 6.3.1.5
  deamido-NAD(+) + NH4(+) + ATP = AMP + diphosphate + NAD(+) + H(+) [RHEA:21188]
  Evidence for the pathway: by sequence model

Sub-pathway: NAD(+) from nicotinamide D-ribonucleotide
Step 1 of 1: Nicotinamide-nucleotide adenylyltransferase, gene TSIB_1082, UniProt C6A3E1, EC 2.7.7.1
  beta-nicotinamide D-ribonucleotide + ATP + H(+) = diphosphate + NAD(+) [RHEA:21360]
  Location: Cytoplasm
  Evidence for the pathway: by sequence model
